Candidate Homo sapiens genes, from OCR of the figure and alias matching: PCSK5, PCSK6, MMP26

Caption: Schematic representation of GDF-15 biosynthesis, maturation, and secretion. (a) GDF-15 is synthesized as pre-pro-GDF-15, consisting of a signal peptide (blue), a pro-domain (yellow), and a mature C-terminal domain (red). Removal of the signal peptide generates pro-GDF-15, which rapidly dimerizes; (b) In the Golgi apparatus, pro-GDF-15 dimer is cleaved by PCSK3, PCSK5, and PCSK6 at the RXXR site, producing mature GDF-15; (c) Mature GDF-15 homodimers are secreted through the classical secretory pathway and released into circulation, while in specific cells pro-GDF-15 dimers may remain bound to the extracellular matrix until further cleavage by MMP26 or PCSKs. GDF-15: Growth Differentiation Factor-15; PCSK: proprotein convertase subtilisin–kexin; MMP26: matrix metalloproteinase 26
Paper: Growth Differentiation Factor-15 as an Emerging Biomarker in Cardiology: Diagnostic and Prognostic Implications. Carla Lombardi, et al. J Pers Med. 2026 Jan;16(1). PMC12843272, F1
Pathway figure: GDF-15 biosynthesis, maturation, and secretion
